TKT (transketolase)
Signalling relations curated in SPIKE. Organism: Homo sapiens.

Upstream: MYC activates (+) TKT by transcription regulation. MYC putative target genes [Zeller 2006, PMID 17093053]
Interacts with: EIF1B (Y2H) [PMID 17145710]; IKBKE (Y2H) [PMID 17145710]; TNFRSF10D (Y2H) [PMID 17145710]; FBXO11 (Y2H) [PMID 17145710]; MCC (Y2H) [PMID 17145710]; HLA-B (Y2H) [PMID 17145710]; FTSJ1 (Y2H) [PMID 17145710]; H2AX (IP) [PMID 20000738]; ATG5 (IP) [PMID 20562859]; ACTR6 (Y2H) [PMID 17145710]; VHL (Y2H) [PMID 17145710]; YWHAZ [PMID 15161933]; CSH1 (Y2H) [PMID 17145710]; GABARAPL2 (Y2H) [PMID 17145710]